Organism: Escherichia coli K-12
Cofactors: Flavin Mononucleotide
EC: 1.3.5.3
Copies in the complex: 4

Reactions catalysed:
Protoporphyrinogen IX + menaquinone-8 => Protoporphyrin IX + Menaquinol 6
Protoporphyrinogen IX + 3 Oxygen => Protoporphyrin IX + 3 Hydrogen peroxide

Function:
Involved in FMN binding. Catalyzes the 6-electron oxidation of protoporphyrinogen-IX to form protoporphyrin-IX. Does not use oxygen directly. Is coupled to the respiratory chain.

Enzyme or complex: protoporphyrinogen oxidase (Protoporphyrinogen oxidase, hemG, UniProt P0ACB4)